SFPQ (splicing factor proline and glutamine rich)
Homo sapiens, OmniPath curated transcription factor targets

Targets, with the resources that list them (5):
- TH (tyrosine hydroxylase): CollecTRI, ExTRI, GOA, NTNU.Curated, SIGNOR, TRRUST; PMID 16731528, 20938049
- CXCL8 (C-X-C motif chemokine ligand 8): CollecTRI, ExTRI, TRRUST; PMID 24507715
- DNAAF4 (dynein axonemal assembly factor 4): CollecTRI, ExTRI, NTNU.Curated, TRRUST; PMID 18445785
- ADARB2 (adenosine deaminase RNA specific B2 (inactive)): CollecTRI, ExTRI, TRRUST; PMID 24173718
- STAT6 (signal transducer and activator of transcription 6): CollecTRI, ExTRI, TRRUST; PMID 21106524
